EC 2.3.1.227: GDP-perosamine N-acetyltransferase (BRENDA)
Reaction: acetyl-CoA + GDP-4-amino-4,6-dideoxy-alpha-D-mannose = CoA + GDP-4-acetamido-4,6-dideoxy-alpha-D-mannose
Class: Transferases > Acyltransferases > Transferring groups other than aminoacyl groups
Synonyms: acetyl-CoA:GDP-D-perosamine N-acetyltransferase, PerB
MetaCyc pathways: GDP-N-acetyl-alpha-D-perosamine biosynthesis

Protein:
- Escherichia coli [Albermann 2008]

Natural substrates and products:
- acetyl-CoA + GDP-4-amino-4,6-dideoxy-alpha-D-mannose -> CoA + GDP-4-acetamido-4,6-dideoxy-alpha-D-mannose (GDP-4-amino-4,6-dideoxy-alpha-D-mannose (i.e. GDP-alpha-D-perosamine) is a component of the four sugar repeated subunit of the O-antigen of Escherichia coli O157:H7. The enzyme is involved in the biosynthesis of the precursor molecule GDP-N-acetyl-D-perosamine; product: GDP-4-acetamido-4,6-dideoxy-alpha-D-mannose i.e. GDP-N-acetyl-alpha-D-perosamine); Escherichia coli [Albermann 2008]

Substrates and products:
- acetyl-CoA + GDP-4-amino-4,6-dideoxy-alpha-D-mannose -> CoA + GDP-4-acetamido-4,6-dideoxy-alpha-D-mannose (GDP-4-amino-4,6-dideoxy-alpha-D-mannose i.e. GDP-alpha-D-perosamine; product: GDP-4-acetamido-4,6-dideoxy-alpha-D-mannose i.e. GDP-N-acetyl-alpha-D-perosamine); Escherichia coli [Albermann 2008]

KM:
- 0.32 mM for GDP-4-amino-4,6-dideoxy-alpha-D-mannose (pH 8.0, 37°C); Escherichia coli [Albermann 2008]
- 1.8 mM for acetyl-CoA (pH 8.0, 37°C); Escherichia coli [Albermann 2008]

Function:
- physiological function (GDP-4-acetamido-4,6-dideoxy-alpha-D-mannose (i.e. GDP-N-acetyl-alpha-D-perosamine) is a component of the four sugar repeated subunit of the O-antigen of Escherichia coli O157:H7. The enzyme is involved in the biosynthesis of the precursor molecule GDP-N-acetyl-D-perosamine); Escherichia coli [Albermann 2008]

Subunits:
- trimer (3 * 26260, His-tag PerB, SDS-PAGE); Escherichia coli [Albermann 2008]

Molecular weight:
- 26260 Da (3 * 26260, His-tag PerB, SDS-PAGE); Escherichia coli [Albermann 2008]
- 68000 Da (His-tag PerB, gel filtration); Escherichia coli [Albermann 2008]

pH optimum:
- 8.5 (His-tag PerB protein); Escherichia coli [Albermann 2008]

Thermal stability:
- 65 °C (His-tag PerB, 20 min, 24% loss of activity); Escherichia coli [Albermann 2008]
- 75 °C (His-tag PerB, 20 min, 90% loss of activity); Escherichia coli [Albermann 2008]
- 80 °C (His-tag PerB, 10 min, complete inactivation); Escherichia coli [Albermann 2008]

Storage:
- 4°C, 30 days, His-tag PerB, 5% loss of activity; Escherichia coli [Albermann 2008]

Cloning:
- expression as a His-tagged fusion protein in Escherichia coli BL21; Escherichia coli [Albermann 2008]

Purification:
- His-tagged fusion protein; Escherichia coli [Albermann 2008]

Names used:
- acetyl-CoA:GDP-D-perosamine N-acetyltransferase; Escherichia coli [Albermann 2008]
- PerB; Escherichia coli [Albermann 2008]

References:
[Albermann 2008] Albermann, C.; Beuttler, H. Identification of the GDP-N-acetyl-d-perosamine producing enzymes from Escherichia coli O157:H7 (2008), FEBS Lett., 582, 479-484.